A mathematical model

Component membrane
  values: V_theta = 20 milliV, Cm = 5 nanoF, R = 8.314 joule per mole kelvin, T = 37 kelvin, T_abs = 273.15 kelvin, T_room = 22 kelvin, F = 96485 coulomb per mole, P_Ca = 0.05 per milliM, P_Na = 0.036 per milliM, P_Cl = 0.3 per milliM, v_PK = 1.9 per milliM, npk = -2, K_PK = 1 per nanoM2, V_R = 0.41 gigaohm, K_R = 34 milliV, Ca_ex = 5 microM, Na_ex = 145 milliM, K_ex = 1 milliM, Cl_ex = 114.5 milliM, E_Na_0 = 45 milliV, g_Na = 36 nanoS, g_K0 = 9.7 nanoS, v_gk = 10 nanoS, K_gk = 10 nanoM, v_KCa = 3 nanoS, K_KCa = 0.16 per nanoM, nkca = -1, E_L_0 = -29 milliV, E_K_0 = -97 milliV, E_ex = 0 milliV, v_ex1 = 105 nanoS, v_ex2 = 4.4 nanoS, K_ex1 = 5.7405e+08 picoA 2 5, K_ex2 = 1 per microM, nex1 = 2.5, nex2 = -1, g_inhib = 12.3 nanoS, GABA0 = 0.2 nanoM, v_GABA = 19 nanoM, K_GABA = 3 nanoM, Cl0 = 1 milliM, v_Cl1 = 15.5 milliM, v_Cl2 = 19 milliM, K_Cl1 = 4 nanoM, K_Cl2 = 1 per nanoM 0 2, nCl = -0.2, k_q = 8.75e-05 per kelvin, k_MK = 2.9 nanoM, V_MK = 5 nanoM, V_b = 2 nanoM, k_b = 2, K_D = 0.08 nanoM, v_sP0 = 1 flux, C_T = 1.6 flux, nca = 2.2, v_Ca = 12.3 nanoS, K_Ca = 22 nanoM 2 2, K_C = 0.15 nanoM
  I_star = g_Na * E_Na + g_Ca * E_Ca + g_K * E_K + g_L * E_L + g_KCa * E_K - (g_inhib * E_inhib + g_ex * E_ex)
  R_star = 1 / (g_Na + g_K + g_L + g_Ca + g_KCa - (g_inhib + g_ex))
  fr = (-1) / (tau_m * ln((theta - R_star * I_star) / (V_reset - R_star * I_star)))
  tau_m = Cm * R_star
  V_rest = R * (T + T_abs) / F * ln(psi) * 1000
  theta = V_rest + V_theta
  V_reset = V_rest + 4
  psi = (sqrt(beta_a^2 - 4 * alpha * c) - beta_a) / (2 * alpha)
  alpha = 4 * P_Ca * Ca_in * 0.001 + P_K * K_in + P_Na * Na_in + P_Cl * Cl_ex
  beta_a = P_K * K_in + P_Na * Na_in + P_Cl * Cl_ex - (P_K * K_ex + P_Na * Na_ex + P_Cl * Cl_in)
  c = -(P_K * K_ex + 4 * P_Ca * Ca_ex * 0.001 + P_Na * Na_ex + P_Cl * Cl_in)
  P_K = v_PK * BC^npk / (K_PK + BC^npk)
  Res = V_R * V_rest / (K_R + V_rest)
  K_in = K_ex / theta_K
  Na_in = Na_ex / theta_Na
  theta_K = exp(E_K / (k_q * (T + T_abs) * 1000))
  theta_Na = exp(E_Na / (k_q * (T + T_abs) * 1000))
  E_K = E_K_0 * (T + T_abs) / (T_room + T_abs)
  E_Na = E_Na_0 * (T + T_abs) / (T_room + T_abs)
  E_L = E_L_0 * (T + T_abs) / (T_room + T_abs)
  E_Ca = k_q * (T + T_abs) / 2 * ln(Ca_ex / Ca_in) * 1000
  E_inhib = (-k_q) * (T + T_abs) * ln(Cl_ex / Cl_in) * 1000
  i_Na = g_Na * (V_rest - E_Na)
  i_Na_abs = sqrt(i_Na^2)
  g_K = g_K0 + v_gk * MP / (K_gk + MP)
  i_K = g_K * (V_rest - E_K)
  g_Ca = v_Ca * MP^nca / (K_Ca + MP^nca)
  i_Ca = g_Ca * (V_rest - E_Ca)
  g_KCa = v_KCa * CC^nkca / (K_KCa + CC^nkca)
  i_KCa = g_KCa * (V_rest - E_K)
  g_L = 1 / Res
  i_L = g_L * (V_rest - E_L)
  g_ex = v_ex1 * i_Na_abs^nex1 / (K_ex1 + i_Na_abs^nex1) + v_ex2 * Ca_in^nex2 / (K_ex2 + Ca_in^nex2)
  i_ex = g_ex * (V_rest - E_ex)
  i_inhib = g_inhib * (V_rest - E_inhib)
  GABA = GABA0 + v_GABA * VIP / (K_GABA + VIP)
  beta = VIP / (VIP + K_D)
  v_sPC = v_sP0 + C_T * CB / (K_C + CB)
  Cl_in = Cl0 + v_Cl1 * MP / (K_Cl1 + MP) + v_Cl2 * GABA^nCl / (K_Cl2 + GABA^nCl)
  V_K = V_MK * Ca_in / (k_MK + Ca_in) + V_b * beta / (k_b + beta)
Component Ca_in
  values: Ca_in = 0.1 microM, beta_IP3 = 0.5, Ca_store = 0.1 nanoM, v_kk = 3.3 per microM per hour, v_v0 = 0.09 microM per hour, kf = 0.001 per hour, nkk = 0.1, nv0 = 4.5, m = 6, n = 2.2, p = 4.2, v = 2, K_kk = 0.02 nanoM 0 1, K_v0 = 4.5 nanoM 4 5, K_2 = 5 microM, K_R = 3 microM, K_A = 0.67 microM, v_M1 = 0.0003 microM per hour, v_M2 = 149.5 microM per hour, v_M3 = 400 microM per hour
  d(Ca_in)/dtime = v0 + v1 + v3 + kf * Ca_store - (v2 + k * Ca_in^v)
  d(Ca_store)/dtime = v2 - (v3 + kf * Ca_store)
  k = v_kk * CC^nkk / (K_kk + CC^nkk)
  v0 = v_v0 * BC^nv0 / (K_v0 + BC^nv0)
  v1 = v_M1 * beta_IP3
  v2 = v_M2 * Ca_in^n / (K_2^n + Ca_in^n)
  v3 = v_M3 * Ca_store^m / (K_R^m + Ca_store^m) * Ca_in^p / (K_A^p + Ca_in^p)
Component VIP
  values: VIP = 0 nanoM, v_VIP = 0.5 flux, K_VIP = 15 hertz 1 9, kd_VIP = 0.5 nanoM 0 8 per hour, nd_VIP = 0.2, n_VIP = 1.9
  d(VIP)/dtime = v_VIP * fr^n_VIP / (K_VIP + fr^n_VIP) - kd_VIP * VIP^nd_VIP
Component MP
  values: MP = 2.8 nanoM, vmP = 1.1 flux, kdmp = 0.01 first order rate constant, KAP = 0.6 nanoM, KmP = 0.31 nanoM
  d(MP)/dtime = v_sPC * BN^n / (KAP^n + BN^n) - (vmP * MP / (KmP + MP) + kdmp * MP)
Component MC
  values: MC = 2 nanoM, vsC = 1.1 flux, vmC = 1 flux, kdmc = 0.01 first order rate constant, KAC = 0.6 nanoM, KmC = 0.4 nanoM
  d(MC)/dtime = vsC * BN^n / (KAC^n + BN^n) - (vmC * MC / (KmC + MC) + kdmc * MC)
Component MB
  values: MB = 7.94 nanoM, vsB = 1 flux, vmB = 0.8 flux, kdmb = 0.01 first order rate constant, KIB = 2.2 nanoM, KmB = 0.4 nanoM
  d(MB)/dtime = vsB * KIB^m / (KIB^m + BN^m) - (vmB * MB / (KmB + MB) + kdmb * MB)
Component PC
  values: PC = 0.4 nanoM
  d(PC)/dtime = ksP * MP + V2P * PCP / (Kdp + PCP) + k4 * PCC - (V1P * PC / (Kp + PC) + k3 * PC * CC + kdn * PC)
Component CC
  values: CC = 12 nanoM
  d(CC)/dtime = ksC * MC + V2C * CCP / (Kdp + CCP) + k4 * PCC - (V1C * CC / (Kp + CC) + k3 * PC * CC + kdnc * CC)
Component PCP
  values: PCP = 0.13 nanoM
  d(PCP)/dtime = V1P * PC / (Kp + PC) - (V2P * PCP / (Kdp + PCP) + vdPC * PCP / (Kd + PCP) + kdn * PCP)
Component CCP
  values: CCP = 9 nanoM
  d(CCP)/dtime = V1C * CC / (Kp + CC) - (V2C * CCP / (Kdp + CCP) + vdCC * CCP / (Kd + CCP) + kdn * CCP)
Component PCC
  values: PCC = 1.26 nanoM
  d(PCC)/dtime = V2PC * PCCP / (Kdp + PCCP) + k3 * PC * CC + k2 * PCN - (V1PC * PCC / (Kp + PCC) + k4 * PCC + k1 * PCC + kdn * PCC)
Component PCN
  values: PCN = 0.16 nanoM
  d(PCN)/dtime = V4PC * PCNP / (Kdp + PCNP) + k1 * PCC + k8 * IN - (V3PC * PCN / (Kp + PCN) + k2 * PCN + k7 * BN * PCN + kdn * PCN)
Component PCCP
  values: PCCP = 0.2 nanoM
  d(PCCP)/dtime = V1PC * PCC / (Kp + PCC) - (V2PC * PCCP / (Kdp + PCCP) + vdPCC * PCCP / (Kd + PCCP) + kdn * PCCP)
Component PCNP
  values: PCNP = 0.091 nanoM
  d(PCNP)/dtime = V3PC * PCN / (Kp + PCN) - (V4PC * PCNP / (Kdp + PCNP) + vdPCN * PCNP / (Kd + PCNP) + kdn * PCNP)
Component BC
  values: BC = 2.41 nanoM
  d(BC)/dtime = V2B * BCP / (Kdp + BCP) + k6 * BN + ksB * MB - (V1B * BC / (Kp + BC) + k5 * BC + kdn * BC)
Component BCP
  values: BCP = 0.48 nanoM
  d(BCP)/dtime = V1B * BC / (Kp + BC) - (V2B * BCP / (Kdp + BCP) + vdBC * BCP / (Kd + BCP) + kdn * BCP)
Component BN
  values: BN = 1.94 nanoM
  d(BN)/dtime = V4B * BNP / (Kdp + BNP) + k5 * BC + k8 * IN - (V3B * BN / (Kp + BN) + k6 * BN + k7 * BN * PCN + kdn * BN)
Component BNP
  values: BNP = 0.32 nanoM
  d(BNP)/dtime = V3B * BN / (Kp + BN) - (V4B * BNP / (Kdp + BNP) + vdBN * BNP / (Kd + BNP) + kdn * BNP)
Component IN
  values: IN = 0.05 nanoM
  d(IN)/dtime = k7 * BN * PCN - (k8 * IN + vdIN * IN / (Kd + IN) + kdn * IN)
Component CB
  values: CB = 0.12 nanoM, K1CB = 0.01 nanoM, K2CB = 0.01 nanoM, WT = 1 hour, vP = 1 nanoM
  d(CB)/dtime = (V_K * (1 - CB) / (K1CB + 1 - CB) - vP * CB / (K2CB + CB)) / WT
Component model_parameters
  values: k1 = 0.45 first order rate constant, k2 = 0.2 first order rate constant, k3 = 0.4 second order rate constant, k4 = 0.2 first order rate constant, k5 = 0.4 first order rate constant, k6 = 0.2 first order rate constant, k7 = 0.5 second order rate constant, k8 = 0.1 first order rate constant, kdnc = 0.12 first order rate constant, kdn = 0.01 first order rate constant, ksB = 0.12 first order rate constant, ksC = 1.6 first order rate constant, ksP = 0.6 first order rate constant, m = 2, n = 4, Kd = 0.3 nanoM, Kdp = 0.1 nanoM, Kp = 0.1 nanoM, V1C = 0.6 flux, V1P = 0.4 flux, V1B = 0.5 flux, V2B = 0.1 flux, V3B = 0.5 flux, V4B = 0.2 flux, V1PC = 0.4 flux, V2C = 0.1 flux, V2P = 0.3 flux, V2PC = 0.1 flux, V3PC = 0.4 flux, V4PC = 0.1 flux, vdBC = 0.5 flux, vdBN = 0.6 flux, vdCC = 0.7 flux, vdIN = 0.8 flux, vdPC = 0.7 flux, vdPCC = 0.7 flux, vdPCN = 0.7 flux

This is A multiscale model to investigate circadian rhythmicity of pacemaker neurons in the suprachiasmatic nucleus (CellML model, repository ModelEngineering/ExplorerSB).

Publication: PMID 20300645

This model runs in both OpenCell and COR to replicate the published results (figure 2). This CellML model translation is based on the curated SBML model in the BioModels database (BIOMD0000000246.xml) which in turn was based on the original author's Matlab code. Note that in order to replicate figure 2 the model has to be run for at least 200 hours to allow the oscillations to stabilise (and for 500 hours to clearly see the stablisation).
ABSTRACT: The suprachiasmatic nucleus (SCN) of the hypothalamus is a multicellular system that drives daily rhythms in mammalian behavior and physiology. Although the gene regulatory network that produces daily oscillations within individual neurons is well characterized, less is known about the electrophysiology of the SCN cells and how firing rate correlates with circadian gene expression. We developed a firing rate code model to incorporate known electrophysiological properties of SCN pacemaker cells, including circadian dependent changes in membrane voltage and ion conductances. Calcium dynamics were included in the model as the putative link between electrical firing and gene expression. Individual ion currents exhibited oscillatory patterns matching experimental data both in current levels and phase relationships. VIP and GABA neurotransmitters, which encode synaptic signals across the SCN, were found to play critical roles in daily oscillations of membrane excitability and gene expression. Blocking various mechanisms of intracellular calcium accumulation by simulated pharmacological agents (nimodipine, IP3- and ryanodine-blockers) reproduced experimentally observed trends in firing rate dynamics and core-clock gene transcription. The intracellular calcium concentration was shown to regulate diverse circadian processes such as firing frequency, gene expression and system periodicity. The model predicted a direct relationship between firing frequency and gene expression amplitudes, demonstrated the importance of intracellular pathways for single cell behavior and provided a novel multiscale framework which captured characteristics of the SCN at both the electrophysiological and gene regulatory levels.
The original paper reference is cited below:
A multiscale model to investigate circadian rhythmicity of pacemaker neurons in the suprachiasmatic nucleus, Vasalou C, Henson MA, 2010, PLoS Computational Biology, 6, e1000706. PubMed ID: 20300645